# H37
KEGG compound C13767
Also called: 5,8-Diethoxypsoralen

Properties
- Formula: C15H14O5
- Exact mass: 274.0841
- Mol weight: 274.2687

Cross-references
- PubChem: 854015
- ChEBI: 34780
- NIKKAJI: J1.059.361A
